RPL29P12 (Homo sapiens): relations recorded in Comparative Toxicogenomics Database

RPL29P12 is affected by chloropicrin [PMID 26352163].